Type: protein
Organism: Homo sapiens

Curated causal relations that act on it:
- calcium(2+) (small molecule) up-regulates the activity of [this protein] by chemical activation.
  Evidence (PMID 22535893; Homo sapiens): Cadherins are Ca(2+)-dependent cell-cell adhesion molecules that play critical roles in animal morphogenesis.

Regulated entity: CDH20
Identifier: Q9HBT6
Protein name: Cadherin-20